SynGO synapse annotation of Rpl28
GO-CAM causal activity model. Organism: Mus musculus.
Rationale: Suppl. Table S1 row 3385. Experimental description: "In-depth protein profiling of the postsynaptic density from mouse hippocampus using data-independent acquisition proteomics."

Annotated activities:
1. activity of Rpl28 [cell fractionation, mass spectrometry: PMID 25211037]
   occurs in: synapse (part of hippocampal formation) [PMID 25211037]

Gene products: Rpl28